Caption: Biosynthetic pathway of flavonoids. TCA-tricarboxylic acid
Paper: Advanced applications of synthetic biology technology in biosynthesis of bioactive compounds from medicinal plants. Yingjun Liu, et al. Chin Herb Med. 2026 Jan;18(1). PMC12828132, F4
Pathway figure: Biosynthetic pathway of flavonoids
